Reaction: Man8GlcNAc (MNXM1099675) + D-mannose (MNXM1364107) = Man9GlcNAc (MNXM1099676) + H2O (WATER)
Not balanced or not checked.

The same reaction in each source database:
- SABIO-RK: H2O + Man9GlcNAc = D-Mannose + Man8GlcNAc

Names: mannosyl-oligosaccharide 1,2-alpha-mannosidase
EC numbers: 3.2.1.113 (mannosyl-oligosaccharide 1,2-alpha-mannosidase)
Source identifiers: SABIO-RK 14307
MetaNetX MNXR172196
